bile acids 3-O-epimerization

Organisms with evidence: Homo sapiens, Eggerthella lenta DSM 2243, Eggerthella sp. CAG:298, Mediterraneibacter gnavus ATCC 29149
Source: MetaCyc
The source copy stores no step order; order and directions below are inferred from shared metabolites.

Reaction steps:
1. cholate + NAD+ <=> 3-dehydrocholate + NADH + H+ (EC 1.1.1.52; RXN-11471)
   enzyme: retinol dehydrogenase 9 [Homo sapiens], encoded by DHRS9 (UNQ835/PRO1773)
   enzyme: cholate 3α-hydroxy dehydrogenase, gene not recorded (protein 3α-hydroxysteroid dehydrogenase)
   enzyme: 3α hydroxysteroid dehydrogenase III [Homo sapiens], encoded by AKR1C2 (P52895)
   enzyme: cholate 3α-dehydrogenase [Eggerthella lenta DSM 2243], encoded by Elen_0690
   enzyme: 3,7,12-trioxo-5β-cholanate dehydrogenase [Eggerthella sp. CAG:298], encoded by BN592_00769 (R7B6R4)
2. 3-dehydrocholate + NADH + H+ <=> isocholate + NAD+ (EC 1.1.1.391; RXN-11472)
   enzyme: 3-oxo-cholate 3β-dehydrogenase [Eggerthella lenta DSM 2243], encoded by Elen_0198
   enzyme: 3-dehydrocholate reductase, gene not recorded (protein NAD-dependent bile acid 3β-dehydrogenase)
   enzyme: 3-dehydrocholate 3beta-reductase [Eggerthella sp. CAG:298], encoded by BN592_00768 (R7AF73)
3. chenodeoxycholate + NAD+ <=> 7α-hydroxy-3-oxo-5β-cholanate + NADH + H+ (EC 1.1.1.52; RXN-17410)
   enzyme: chenodeoxycholate 3α-dehydrogenase [Eggerthella lenta DSM 2243], encoded by Elen_0690
   enzyme: chenodeoxycholate 3alpha dehydrogenase [Eggerthella sp. CAG:298], encoded by BN592_00769 (R7B6R4)
4. 7α-hydroxy-3-oxo-5β-cholanate + NADPH + H+ => isochenodeoxycholate + NADP+ (EC 1.1.1.393; RXN-17415)
   enzyme: 3-oxo-chenodeoxycholate 3-dehydrogenase [Mediterraneibacter gnavus ATCC 29149], encoded by RUMGNA_00694

Genes (7): DHRS9, AKR1C2, Elen_0690, BN592_00769, Elen_0198, BN592_00768, RUMGNA_00694

Identifier: PWY-8255
Pathway class: Bile Acid Degradation
Part of: bile acids epimerization
Expected taxonomic range: Bacteria
